Therapeutic targeting of aldosterone: a novel approach to the treatment of glomerular disease
Therapeutic targeting of aldosterone: a novel approach to the treatment of glomerular disease. Andrew S. Brem, et al. Clin Sci (Lond). ;128(9):527-535. PMC4356246, Figure 3

In glomerular podocytes, mitochnodrial dysfunction elicited by oxidative stress is an early event associated with aldosterone-induced podocytopathy likely via the non-classic mineralocorticoid receptor (MR). Both the p38MAPK signaling and the redox sensitive glycogen synthase kinase (GSK) 3β pathways are centrally implicated in aldosterone-induced podocyte injury. On one hand, activation of p38MAPK could induce podocyte apoptotic death via triggering the caspase death pathway. On the other hand, aldosterone-induced overactivity of the redox sensitive GSK3β could potentially cause hyperphosphorylation and overactivation of putative GSK3β substrates, including structural components of the mitochondrial permeability transition (MPT) pore. This accounts for the sensitized MPT, mitochondria dysfunction and potentiated podocyte death, resulting in podocytopenia. In addition, GSK3β overactivity is also a culprit for the disruption of both actin and microtubule cytoskeleton integrity and lead to podocyte shrinkage and foot process effacement, eventually culminating in proteinuria and progressive glomerular sclerosis.Other abbreviations: MAPK, Mitogen-activated protein kinase; NADPH, Nicotinamide adenine dinucleotide phosphate ROS, reactive oxygen species.

Automatic matches of the figure's words to Homo sapiens gene names (unchecked): CASP5, MAPK12, CASP2, CASP4, MAPK13, CASP7, CASP8, CASP3, CASP6, MAPK8, MAPK14, MAPK9, MAPK3, CASP1, CASP10, MAPK11, MAPK10, GSK3B, CASP9, CASP12, CASP14, MAPK1
